Pyruvate metabolism ( Pyruvate metabolism )
Source: INOH, through Pathway Commons. Organism: Homo sapiens.
These relations were computed from reaction records, so a cited paper may support only one of the underlying steps. Where INOH names a whole class, such as kinases, every member is listed, tested or not.

Network:
- Each of Acetic acid, coenzyme A is consumed under control of ACSS2.
- acetyl dihydrogen phosphate is consumed under control of ACYP1, ACYP2.
- Each of acetyl-CoA, carbon dioxide is consumed under control of ACACA, ACACB.
- (R)-S-lactoylglutathione is consumed under control of HAGH, HAGHL.
- Each of Acetic acid, coenzyme A is used to produce acetyl-CoA, adenosine 5'-monophosphate.
- acetyl dihydrogen phosphate is used to produce Acetic acid.
- Each of acetyl-CoA, carbon dioxide is used to produce malonyl-CoA.
- (R)-S-lactoylglutathione is used to produce (R)-Lactic acid, glutathione.
- Each of ACACA, ACACB controls production of malonyl-CoA.
- ACSS2 controls production of acetyl-CoA; adenosine 5'-monophosphate [PMID 10843999, 12623130].
- Each of ACYP1, ACYP2 controls production of Acetic acid.
- Each of HAGH, HAGHL controls production of (R)-Lactic acid, glutathione.
- Acetic acid reacts with coenzyme A.
- acetyl-CoA reacts with carbon dioxide.

Genes (7): ACACA, ACACB, ACSS2, ACYP1, ACYP2, HAGH, HAGHL
Small molecules (10): (R)-Lactic acid; (R)-S-lactoylglutathione; Acetic acid; acetyl dihydrogen phosphate; acetyl-CoA; adenosine 5'-monophosphate; carbon dioxide; coenzyme A; glutathione; malonyl-CoA